Receptor: CDH4
Organism: Homo sapiens
Protein name: Cadherin-4

Ligands in cell-cell communication lists:
1. CDH4 (Cadherin-4): listed by CellChatDB v2, ConnectomeDB2025, NicheNet v1, NicheNet v2; CDH signalling; cell-cell contact; KEGG: hsa04514; inferred from the human pair; PMID 1712604
2. CDH2 (Cadherin-2): listed by ConnectomeDB2025, NicheNet v1; inferred from the human pair; predicted; PMID 10662782
3. KLRG1 (Killer cell lectin-like receptor subfamily G member 1): listed by ConnectomeDB2025; inferred from the human pair; PMID 16461340
4. PTPRM (Receptor-type tyrosine-protein phosphatase mu): listed by NicheNet v1; predicted